Triamcinolone
KEGG drug group DG00010

Class:
- Anti-inflammatory
- DG01955  Corticosteroid
- DG02068  Glucocorticoid

Members:
- D00385  Triamcinolone (JP18/USP/INN)  <JP>
- D00983  Triamcinolone acetonide (JP18/USP)  <JP/US>
- D00984  Triamcinolone diacetate (JAN/USP)
- D00985  Triamcinolone hexacetonide (USP/INN)
- D06216  Triamcinolone acetonide sodium phosphate (USAN)

Comment:
- ATC code: A01AC01 C05AA12 D07AB09 D07XB02 H02AB08 R01AD11 R03BA06 S01BA05
